reductive acetyl coenzyme A pathway I (homoacetogenic bacteria)

Organisms with evidence: Acetitomaculum ruminis, Acetobacterium carbinolicum, Acetobacterium woodii, Blautia producta, Clostridium formicaceticum, Eubacterium limosum, Methanothermobacter thermautotrophicus, Moorella thermoacetica, Moorella thermoautotrophica, Sporomusa malonica, Sporomusa termitida, Syntrophococcus sucromutans, [Butyribacterium] methylotrophicum
Source: MetaCyc

Steps:
1. CO2 + NADPH <=> formate + NADP+ (EC 1.17.1.10; FORMATE-DEHYDROGENASE-NADP+-RXN)
   enzyme: NADP-dependent formate dehydrogenase [Moorella thermoacetica], encoded by fdhA (P77908) + fdhB (P77907); cofactors: bis(guanylyl tungstenpterin) cofactor, selenide; activated by an iron-sulfur cluster (allosteric)
2. a tetrahydrofolate + ATP + formate => an N10-formyltetrahydrofolate + ADP + phosphate (EC 6.3.4.3; FORMATETHFLIG-RXN)
   enzyme: formate--tetrahydrofolate ligase [Clostridium cylindrosporum], encoded by fhs (Q07064); activated by K+ (allosteric), ammonium (allosteric); inhibited by phosphate
   enzyme: formyltetrahydrofolate synthetase [Moorella thermoacetica], encoded by ftfL (P21164)
   enzyme: formyltetrahydrofolate synthetase [Homo sapiens], encoded by MTHFD1 (P11586)
   enzyme: formate-tetrahydrofolate ligase [Methylobacterium extorquens], encoded by ftfL (MexAM1_META1p0329)
   enzyme: formyltetrahydrofolate synthetase [Arabidopsis thaliana], encoded by THFS
   enzyme: formyltetrahydrofolate synthetase [Spinacia oleracea], encoded by SFS1
3. an N10-formyltetrahydrofolate + H+ <=> a 5,10-methenyltetrahydrofolate + H2O (EC 3.5.4.9; METHENYLTHFCYCLOHYDRO-RXN)
   enzyme: methenyltetrahydrofolate cyclohydrolase [Escherichia coli], encoded by folD (b0529); inhibited by 10-formyl-tetrahydrofolate mono-L-glutamate (competitive); located in cytosol
   enzyme: methenyltetrahydrofolate cyclohydrolase [Moorella thermoacetica], encoded by folD (Moth_1516)
   enzyme: methenyltetrahydrofolate cyclohydrolase [Homo sapiens], encoded by MTHFD2 (P13995); located in mitochondrion
   enzyme: methenyl tetrahydrofolate cyclohydrolase [Methylobacterium extorquens], encoded by fchA (MexAM1_META1p1729)
   enzyme: 5,10-methenyl-tetrahydropteroyl-[γ-Glu] 5-hydrolase (decyclizing), gene not recorded (protein CYC subunits); inhibited by 7,8-dihydrofolate monoglutamate (competitive)
   enzyme: methenyl tetrahydrofolate cyclohydrolase, gene not recorded (protein FolD)
   enzyme: methenyltetrahydrofolate cyclohydrolase [Bacillus methanolicus], encoded by folD (I3EAB7)
   enzyme: methenyltetrahydrofolate cyclohydrolase [Homo sapiens], encoded by MTHFD1 (P11586)
   enzyme: methenyltetrahydrofolate cyclohydrolase [Mycoplasma pneumoniae], encoded by folD (MPN_017)
   enzyme: 5,10-methenyltetrahydrofolate 5-hydrolase (decyclizing), gene not recorded (protein CYC subunits)
   enzyme: methenyltetrahydrofolate cyclohydrolase, encoded by folD
   enzyme: methenyltetrahydrofolate cyclohydrolase [Pisum sativum], encoded by AF030516; located in cytosol
4. a 5,10-methenyltetrahydrofolate + NADPH <=> a 5,10-methylenetetrahydrofolate + NADP+ (EC 1.5.1.5; METHYLENETHFDEHYDROG-NADP-RXN)
   enzyme: NADP-dependent methylenetetrahydrofolate dehydrogenase, gene not recorded (protein FolD)
   enzyme: methylenetetrahydrofolate dehydrogenase [Homo sapiens], encoded by MTHFD1 (P11586)
   enzyme: NADP+-dependent methylenetetrahydrofolate dehydrogenase [Moorella thermoacetica], encoded by folD (Moth_1516); inhibited by NAD+ (competitive)
   enzyme: methylenetetrahydrofolate dehydrogenase [Bacillus methanolicus], encoded by folD (I3EAB7)
   enzyme: methylenetetrahydrofolate dehydrogenase [Escherichia coli], encoded by folD (b0529); inhibited by 10-formyl-tetrahydrofolate mono-L-glutamate, ATP (competitive), tris, GTP, IMP, 2-mercaptoethanol; located in cytosol
   enzyme: methylenetetrahydrofolate dehydrogenase, gene not recorded (protein methylenetetrahydrofolate dehydrogenase subunit); inhibited by ATP
   enzyme: methylenetetrahydrofolate dehydrogenase [Mycoplasma pneumoniae], encoded by folD (MPN_017)
   enzyme: NADP-dependent methylene tetrahydrofolate dehydrogenase [Methylobacterium extorquens], encoded by mtdA (MexAM1_META1p1728)
   enzyme: 5,10-methylenetetrahydrofolate:NADP+ oxidoreductase, gene not recorded (protein CYC subunits)
   enzyme: methylenetetrahydrofolate dehydrogenase, encoded by folD
   enzyme: methylenetetrahydrofolate dehydrogenase [Pisum sativum], encoded by AF030516; located in cytosol
5. a 5,10-methylenetetrahydrofolate + 2 oxidized ferredoxin [iron-sulfur] cluster + 2 NADH <=> a 5-methyltetrahydrofolate + 2 NAD+ + 2 reduced ferredoxin [iron-sulfur] cluster (EC 1.5.1.M4; RXN-21797)
   enzyme: methylene tetrahydrofolate reductase (bifurcating), gene not recorded
6. a 5,10-methylenetetrahydrofolate + NADH + H+ => a 5-methyltetrahydrofolate + NAD+ (EC 1.5.1.54; RXN-22438)
   enzyme: methylene tetrahydrofolate reductase [Moorella thermoacetica], encoded by metF (Q2RJ84) + metV (Q2RJ83) + mvhD (Q2RJ82) + hdrA (Q2RJ81) + hdrB (Q2RJ80) + hdrC (Q2RJ79); cofactors: a [2Fe-2S] iron-sulfur cluster, a [4Fe-4S] iron-sulfur cluster, FAD, FMN
   enzyme: 5,10-methylenetetrahydrofolate reductase, gene not recorded (protein 5.,10-methenyltetrahydrofolate reductase subunit); cofactors: FAD
   follows step 4
7. a 5,10-methylenetetrahydrofolate + 2 reduced ferredoxin [iron-sulfur] cluster + 2 H+ => a 5-methyltetrahydrofolate + 2 oxidized ferredoxin [iron-sulfur] cluster (EC 1.5.7.1; RXN-5061)
   enzyme: methylenetetrahydrofolate reductase, gene not recorded (protein methylenetetrahydrofolate reductase (ferredoxin) α subunit + methylenetetrahydrofolate reductase (ferredoxin) β subunit); cofactors: an iron-sulfur cluster, Zn2+, FAD
   follows step 4
8. a [Co(I) corrinoid Fe-S protein] + a 5-methyltetrahydrofolate + H+ => a [methyl-Co(III) corrinoid Fe-S protein] + a tetrahydrofolate (EC 2.1.1.258; METHCOCLTH-RXN)
   enzyme: methyltetrahydrofolate:corrinoid/iron-sulfur protein methyltransferase [Moorella thermoacetica], encoded by acsE (Q46389); cofactors: thiamine diphosphate
   follows step 5, 6
9. CO2 + 2 reduced ferredoxin [iron-sulfur] cluster + 2 H+ <=> carbon monoxide + H2O + 2 oxidized ferredoxin [iron-sulfur] cluster (EC 1.2.7.4; 1.2.7.4-RXN)
   enzyme: carbon-monoxide dehydrogenase [Methanosarcina thermophila], encoded by cdhA1 (Q08368) + cdhB1 (P72020); cofactors: a [4Fe-4S] iron-sulfur cluster, Ni2+, Zn2+; inhibited by hydrogen cyanide
   enzyme: carbon-monoxide dehydrogenase [Rhodospirillum rubrum], encoded by cooS (P31896) + cooF (P31894); cofactors: C-cluster, a [4Fe-4S] iron-sulfur cluster; inhibited by oxygen
   enzyme: carbon monoxide dehydrogenase (ferredoxin) [Moorella thermoacetica], encoded by acsA (P27989); cofactors: a [4Fe-4S] iron-sulfur cluster, C-cluster
10. carbon monoxide + a [methyl-Co(III) corrinoid Fe-S protein] + coenzyme A <=> acetyl-CoA + a [Co(I) corrinoid Fe-S protein] + H+ (EC 2.3.1.169; ACETYLSYNCLTH-RXN)
   enzyme: acetyl-CoA decarbonylase [Methanosarcina thermophila], encoded by cdhC1 (P72021)
   enzyme: CO-methylating acetyl-CoA synthase [Moorella thermoacetica], encoded by acsB (P27988); cofactors: A-cluster
   follows step 8

Genes (26): fdhA, fdhB, fhs, ftfL, MTHFD1, THFS, SFS1, folD, MTHFD2, fchA, AF030516, mtdA, metF, metV, mvhD, hdrA, hdrB, hdrC, acsE, cdhA1, cdhB1, cooS, cooF, acsA, cdhC1, acsB

Identifier: CODH-PWY
Synonyms: Wood pathway; acetate synthesis; acetyl-CoA pathway; carbon monoxide dehydrogenase pathway; carbon fixation; CO2 fixation; Ljungdahl-Wood pathway; Wood-Ljungdahl pathway; reductive acetyl CoA pathway
Pathway class: Autotrophic CO2 Fixation
Part of: Methanobacterium thermoautotrophicum biosynthetic metabolism
Linked pathways: acetyl-CoA -> acetate and ATP formation from acetyl-CoA I
Expected taxonomic range: Archaea; Bacteria
Key reactions: carbon monoxide dehydrogenase (ferredoxin); NADP-dependent formate dehydrogenase
References: PMID 22800682, 6381490, 7747932, 2094291, 3096193, 25002540, 6840273

Summary:
This pathway describes autotrophic production of acetyl-CoA from two CO2 molecules. The pathway has been documented in several types of organisms, including homoacetogenic bacteria and methanogenic archaea [PMID 6840273]. Homoacetogenic bacteria are strict anaerobes that can synthesize acetate from H2 and CO2 [PMID 7747932, 3096193].

Two key enzymes in this pathway activate CO2. One enzyme is NADP-dependent formate dehydrogenase, which reduces CO2 to formate, and the second is carbon monoxide dehydrogenase, which reduces CO2 to carbon monoxide.

The formate formed by NADP-dependent formate dehydrogenase is incorporated into tetrahydropteroyl mono-L-glutamate, and goes through a series of rearrangements resulting in the formation of a methyl group, in the form of N5-methyl-tetrahydropteroyl mono-L-glutamate. This methyl group then reacts with the CO formed by carbon monoxide dehydrogenase, producing acetyl-CoA, which is then used for carbohydrate synthesis in methanogens (see gluconeogenesis II (Methanobacterium thermoautotrophicum)) or converted to acetate in acetogenic bacteria (see Acetate Formation).

The pathway ends with the formation of acetate from acetyl-CoA via acetyl phosphate in an ATP-generating reaction (see acetate formation from acetyl-CoA I). Since all of the ATP that is formed by EC 2.7.2.1, acetate kinase is consumed by EC 6.3.4.3, formate—tetrahydrofolate ligase, growth with H2 and CO2 is only possible if the pathway is coupled to electron-transport phosphorylation. Of the redox reactions involved only the reduction of 5,10-methylenetetrahydropteroyl mono-L-glutamate to N5-methyl-tetrahydropteroyl mono-L-glutamate (E0' = -200 mV) [Wohlfarth91] with H2 (E0' = -414 mV) is exergonic enough to be coupled with energy conservation [PMID 2094291, 22800682].

In Clostridium formicaceticum the MetVF proteins interact with ferredoxin [PMID 6381490]. Cell extracts of Acetobacterium woodii show methylene-H4F reductase activity with NADH [Buchenau01], and the metFV genes that encode methylene-H4F reductase in that organism are clustered with rnfC2 gene, which encodes an NADH dehydrogenase. In Moorella thermoacetica the MetVF proteins form a complex with HdrCBA and MvhD proteins, suggesting some sort of electron bifurcation [PMID 25002540]. Thus, it seems that different acetogens, although all of them use the Wood-Ljungdahl pathway of CO2 reduction to acetic acid, have evolved different ways to directly or indirectly conserve the energy associated with methylene-H4F reduction [PMID 25002540].

This pathway operates in the opposite direction in sulfate reducing bacteria, where electrons originating from organic molecules are shuttled via acetyl-CoA to NADH, oxidizing acetyl-CoA to CO2 [Rabus06].
